MNXR183642: reaction in the MetaNetX namespace

Reaction: 2 C30-mycocerosyl-[mycocerosic acid synthase] (MNXM164626) + C35-phenolphthiocerol A (MNXM164643) = C95-dimycocerosyl phenolphthiocerol (MNXM167369) + 2 ACP (MNXM740696)
Not balanced or not checked.
Compounds:
- C30-mycocerosyl-[mycocerosic acid synthase] (MNXM164626; metacycM:C30-mycocerosyl-MAS), C44H83N3O9PS*2, charge -1, SMILES [*]N[C@@H](COP(=O)([O-])OCC(C)(C)[C@@H](O)C(=O)NCCC(=O)NCCSC(=O)[C@H](C)C[C@H](C)C[C@H](C)C[C@H](C)CCCCCCCCCCCCCCCCCC)C([*])=O
- C35-phenolphthiocerol A (MNXM164643; metacycM:CPD-18578), C35H64O4, charge 0, SMILES CC[C@@H](OC)[C@@H](C)CCCC[C@@H](O)C[C@H](O)CCCCCCCCCCCCCCCCC1=CC=C(O)C=C1
- C95-dimycocerosyl phenolphthiocerol (MNXM167369; metacycM:CPD-18665), C95H180O6, charge 0, SMILES CCCCCCCCCCCCCCCCCC[C@@H](C)C[C@@H](C)C[C@@H](C)C[C@@H](C)C(=O)O[C@H](CCCCCCCCCCCCCCCCC1=CC=C(O)C=C1)C[C@@H](CCCC[C@H](C)[C@@H](CC)OC)OC(=O)[C@H](C)C[C@H](C)C[C@H](C)C[C@H](C)CCCCCCCCCCCCCCCCCC
- ACP (MNXM740696; seedM:cpd11493)
EC numbers: 2.3.1.cx

The same reaction in each source database:
- ModelSEED rxn40740: (3R,4S,9R,11R)-27-(4-hydroxyphenyl)-3-methoxy-4-methylheptacosane-9,11-diol + 2 C30-mycocerosyl-MAS = 2 ACP + C95-dimycocerosyl phenolphthiocerol
